ADAM23: pathway-derived functional interactions
Reactome functional interaction network. Organism: Homo sapiens.

- ADAM23 is functionally linked, without direction, to [same complex, shared input] ADAM22, CACNG2, CACNG3, CACNG4, CACNG8, DLG4, LGI1, LGI2, LGI3, LGI4.